MNXR130544: short-chain acyl-CoA dehydrogenase

Reaction: butanoyl-CoA (MNXM1104300) + 4 H(+) (MNXM1) + 2,6-dichloroindophenol (MNXM4271) = but-2-enoyl-CoA (MNXM1363935) + Reduced 2,6-Dichlorophenolindophenol (MNXM3706)
Mass and charge balanced.
Compounds:
- butanoyl-CoA (MNXM1104300; chebi:57371), C25H38N7O17P3S, charge -4, SMILES CCCC(=O)SCCNC(=O)CCNC(=O)[C@H](O)C(C)(C)COP(=O)([O-])OP(=O)([O-])OC[C@H]1O[C@@H](N2C=NC3=C2N=CN=C3N)[C@H](O)[C@@H]1OP(=O)([O-])[O-]
- H(+) (MNXM1; mnx:PROTON), H, charge 1, SMILES [H+]
- 2,6-dichloroindophenol (MNXM4271; chebi:945), C12H7Cl2NO2, charge 0, SMILES O=C1C(Cl)=CC(=NC2=CC=C(O)C=C2)C=C1Cl
- but-2-enoyl-CoA (MNXM1363935; chebi:36926), C25H40N7O17P3S, charge 0, SMILES CC=CC(=O)SCCNC(=O)CCNC(=O)[C@H](O)C(C)(C)COP(=O)(O)OP(=O)(O)OC[C@H]1O[C@@H](N2C=NC3=C2N=CN=C3N)[C@H](O)[C@@H]1OP(=O)(O)O
- Reduced 2,6-Dichlorophenolindophenol (MNXM3706; chebi:179421), C12H9Cl2NO2, charge 0, SMILES OC1=CC=C(NC2=CC(Cl)=C(O)C(Cl)=C2)C=C1
EC numbers: 1.3.8.1 (short-chain acyl-CoA dehydrogenase)

The same reaction in each source database:
- SABIO-RK 11492: Butanoyl-CoA + 2,6-Dichloroindophenol = Crotonoyl-CoA + Reduced 2,6-dichlorophenolindophenol
